Protein: TK1 (thymidine kinase 1)
Species: Homo sapiens
Database: PhosphoSitePlus regulatory sites
Protein type: EC 2.7.1.21; KINASE; Kinase, other; Nucleotide Metabolism - pyrimidine; Xenobiotic Metabolism - drug metabolism - other enzymes
UniProt: P04183

Modified sites with a known effect (2):
- S13 phosphorylation: LPTVLPGsPSKTRGQ | function: protein degradation; molecular association, regulation; enzymatic activity, inhibited; enzymatic activity, induced | protein binding: TK (disrupted) | note: TK phosphorylation-modulated [18F]FLT cellular retention; decreases tetramerization (increases dimer proportion) | PMID 12435275; 14697231; 25003822
- S231 phosphorylation: PQQILQCsPAN____ | function: enzymatic activity, induced | note: TK phosphorylation-modulated [18F]FLT cellular retention | PMID 25003822
